Organism: Streptococcus pyogenes serotype M3 (strain ATCC BAA-595 / MGAS315)

Sub-pathway: UMP from uracil
Step 1 of 1: Uracil phosphoribosyltransferase, gene upp (SpyM3_0286), UniProt P0DH34, EC 2.4.2.9
  UMP + diphosphate = 5-phospho-alpha-D-ribose 1-diphosphate + uracil [RHEA:13017]
  Cofactors: Mg(2+)
  Regulation: Allosterically activated by GTP.
  Evidence for the pathway: by sequence model

Sub-pathway: UMP from uridine
Step 1 of 1: Uridine kinase, gene udk (SpyM3_1042), UniProt P0DH36, EC 2.7.1.48
  uridine + ATP = UMP + ADP + H(+) [RHEA:16825]
  cytidine + ATP = CMP + ADP + H(+) [RHEA:24674]
  Location: Cytoplasm
  Evidence for the pathway: by sequence model

Pathway: UMP biosynthesis via salvage pathway (pyrimidine metabolism) in Streptococcus pyogenes serotype M3 (strain ATCC BAA-595 / MGAS315).
